# SP1 (Sp1 transcription factor) (part 1 of 3)

Organism: Homo sapiens
Source: CollecTRI
Content: signed transcription factor to target gene interactions collected from curated and text-mined resources

Activated targets (510):
- PLAUR: DoRothEA-A, ExTRI, HTRI, NTNU curated, TFactS, TRRUST; PMID 10684975, 11234878, 14660675, 16261846, 16491955, 17317820, 17510314, 20736951, 7605992, 9988707
- CENPH: ExTRI, TRRUST; PMID 22682030
- TNFSF15: CytReg; PMID 15702971
- UNG: TFactS
- CYP17A1: ExTRI, TFactS, TRRUST; PMID 11379008, 11463853, 14988427, 15001547, 9112400
- JUN: DoRothEA-A, ExTRI, GEREDB; PMID 1406636, 17502875, 19437621, 20148354, 8355696, 8892460, 9054614
- SERPINE1: DoRothEA-A, ExTRI, HTRI, TFactS, TRRUST; PMID 10880342, 11251188, 11423472, 12105191, 15039136, 15178441, 1634545, 17890327, 23235480, 8342330, 9525928
- PPL: TRRUST; PMID 19583808
- MMP11: ExTRI, TRRUST; PMID 22227581
- ADRB1: TFactS
- CCND2: ExTRI, TRRUST; PMID 11160217, 19753117, 9339900
- TNC: ExTRI, NTNU curated, SIGNOR, TRRUST; PMID 10618716, 15001984, 16245312
- SIGIRR: ExTRI, TRRUST; PMID 21077278, 24821721
- CYP11A1 (cytochrome P450 family 11 subfamily A member 1): ExTRI, NTNU curated, TFactS; PMID 10383457, 10446912, 10459866, 12217897, 20371701, 9013760
- ETV2: ExTRI, GEREDB, NTNU curated; PMID 15780752
- PGR: DoRothEA-A, ExTRI, HTRI, NTNU curated, TRRUST; PMID 10894148, 12554796, 12706304, 15019994, 20087433
- ERBB2: ExTRI, TRRUST; PMID 12802284, 22553354
- IL4: ExTRI, GEREDB; PMID 11133225, 12905482, 14603527, 15739164
- CPOX: ExTRI, TFactS; PMID 24219545
- SLC19A3: ExTRI, SIGNOR, TRRUST; PMID 15217784, 23989004, 24525018
- IGFBP1: DoRothEA-A, GEREDB, HTRI, TRRUST; PMID 2849945, 8544848, 9329821
- SMPD1: DoRothEA-A, GEREDB, HTRI, TRRUST; PMID 10224156
- GFER: DoRothEA-A, HTRI, SIGNOR, TRRUST; PMID 18513187
- FCER1G: ExTRI, GEREDB; PMID 18378679
- RECK: ExTRI, TRRUST; PMID 10454749, 14614450, 15093608, 16377629, 17828469, 22781396
- TNFRSF8: ExTRI, GEREDB, TFactS; PMID 10793083, 11004694, 12875982
- XIAP: ExTRI, TRRUST; PMID 17121920
- PLA2G4A: ExTRI, TFactS; PMID 18025046
- CTSL (cathepsin L): DoRothEA-A, ExTRI, HTRI, TRRUST; PMID 11742542, 14563703
- DNMT3B: ExTRI, TRRUST; PMID 15362956
- SULT1A1: ExTRI, GEREDB; PMID 15383623, 9516473
- PDPN: GEREDB; PMID 17343736
- CDC25B: ExTRI, TFactS; PMID 21242964, 23160377
- CCL20: ExTRI, NTNU curated; PMID 12414801
- LTC4S: DoRothEA-A, HTRI, TFactS, TRRUST; PMID 10722737, 10919991
- GAD2: TFactS
- ENG: ExTRI, GEREDB, SIGNOR, TRRUST; PMID 11432852, 12228247, 12433697, 21146604
- COL6A1: TFactS
- SREBF2: ExTRI, NTNU curated; PMID 19808779
- FASLG: DoRothEA-A, ExTRI, HTRI, NTNU curated, TFactS, TRRUST; PMID 10075666, 10671224, 10754388, 11053446, 11254710, 11745351, 11970950, 12655294, 14563113, 15004200, 15173177, 15659839 and 3 more
- KIT: DoRothEA-A, ExTRI, HTRI, Pavlidis2021, TRRUST; PMID 20833840, 24008320, 9834219
- HHEX: GEREDB, Pavlidis2021; PMID 10767553, 11726291
- ARF6: TRRUST; PMID 19642173
- SERPINB5: ExTRI, TRRUST; PMID 16304843, 17376297
- B4GALT1: ExTRI, TRRUST; PMID 17557191, 17656364
- ATP2C1: ExTRI, NTNU curated, SIGNOR, TRRUST; PMID 15955096
- CD14: ExTRI, TFactS, TRRUST; PMID 11698458, 12213324, 17203216, 7512565
- GJA1: ExTRI, NTNU curated, TRRUST; PMID 10421804, 11255234, 16652385, 18513187, 19339281, 19679555, 22549838
- EREG: ExTRI, NTNU curated; PMID 12446600
- SKP2: DoRothEA-A, HTRI, TRRUST; PMID 16883603, 16969077, 19329185
- TGFB1: CytReg, DoRothEA-A, ExTRI, NTNU curated, SIGNOR, TRRUST; PMID 10212284, 10964912, 11054406, 11114293, 11278686, 12138160, 12186868, 12615726, 15178441, 15979845, 16714330, 22415074 and 9 more
- CYGB: GEREDB; PMID 16797742
- ATP1A3: DoRothEA-A, ExTRI, TFactS; PMID 15462673, 24219545
- APBB1: ExTRI, NTNU curated; PMID 20091743
- TGFBR2: ExTRI, TFactS, TRRUST; PMID 10766860, 10982796, 11507078, 11687969, 12750289, 15647279, 15895377, 15905358, 18053089, 22028617, 9632722
- S100A10: ExTRI, NTNU curated; PMID 12801640
- PCK1: ExTRI, NTNU curated, TFactS, TRRUST; PMID 14744869, 19329064
- POLI: ExTRI, NTNU curated; PMID 21787586, 22509890
- EPOR: ExTRI, TFactS, TRRUST; PMID 21029371, 23577103, 7659529, 8521844
- SCT: DoRothEA-A, ExTRI, HTRI, NTNU curated, TRRUST; PMID 15118068, 17875929
- CSF2: CytReg, ExTRI, NTNU curated; PMID 11418664, 7811231, 8524292
- TNXB (tenascin XB): ExTRI, HTRI, NTNU curated; PMID 10631113, 18588874
- MICB: ExTRI, TRRUST; PMID 19139882, 23527639
- RELA: ExTRI, TRRUST; PMID 11964305, 20538607, 7636984, 8450395, 9151857
- CENPW: DoRothEA-A, ExTRI, GEREDB, HTRI, NTNU curated, TRRUST; PMID 20180024
- TPMT: DoRothEA-A, ExTRI, HTRI, NTNU curated, TRRUST; PMID 20350137, 9780226
- CES1: DoRothEA-A, ExTRI, HTRI, NTNU curated, TRRUST; PMID 11337511, 11409902, 18305377, 18328811
- REN: GEREDB; PMID 12591615
- ITGAD: ExTRI, TFactS, TRRUST; PMID 10722744, 15087465
- BSG (basigin (Ok blood group)): DoRothEA-A, ExTRI, GEREDB, HTRI, NTNU curated, TFactS, TRRUST; PMID 11814679, 20384626, 20629990, 21470566, 22678117, 24906624
- ERVW-1: ExTRI, TRRUST; PMID 15888734
- LORICRIN: ExTRI, TRRUST; PMID 12200429, 23163652, 23341029
- FOLR3: ExTRI, GEREDB; PMID 12706891
- PRL: ExTRI, GEREDB; PMID 11694349, 9349726, 9360988
- HOXA4: TFactS
- FGG: TFactS
- PPARG: ExTRI, NTNU curated; PMID 22455954
- RNLS: DoRothEA-A; PMID 25295465
- ABCC3: DoRothEA-A, ExTRI, HTRI, TRRUST; PMID 10772892, 11846400, 16132117, 17272513, 22105759, 24069312
- CTH: ExTRI, GOA, NTNU curated; PMID 16230075, 21659522, 22244329, 22360859
- ASF1B: ExTRI, NTNU curated; PMID 17328667
- TLR2: ExTRI, TRRUST; PMID 11739511, 15345653, 18423053, 18583567
- SPRY2: ExTRI, NTNU curated, TRRUST; PMID 14644509, 17599098
- ADAM23: TRRUST; PMID 20851106
- SMAD7 (SMAD family member 7): ExTRI, TFactS; PMID 10843994, 16714330
- BRD7: DoRothEA-A, ExTRI, HTRI, TRRUST; PMID 16792505, 18778484, 19111069
- RAC2: ExTRI, GEREDB; PMID 10098607
- LDLR (low density lipoprotein receptor): DoRothEA-A, ExTRI, HTRI, NTNU curated, TFactS, TRRUST; PMID 10224053, 10841543, 10894816, 11250935, 11792717, 14568562, 14998783, 16303770, 16449644, 16647292, 24358207, 7597088 and 4 more
- GSTM2: ExTRI, TFactS; PMID 21246532
- IGFBP3: ExTRI, TRRUST; PMID 11517158, 12200149, 15247904
- HSD17B1: TFactS, TRRUST; PMID 9231796
- GJA5: ExTRI, GEREDB, NTNU curated; PMID 11890673, 15537493, 17050003, 18463230
- TBXA2R: DoRothEA-A, ExTRI, HTRI, SIGNOR, TFactS, TRRUST; PMID 12466967, 18698092, 19747485
- PLAU: DoRothEA-A, ExTRI, HTRI, NTNU curated, TRRUST; PMID 10361124, 21076612, 21567400, 23978400
- IGF2: DoRothEA-A, ExTRI, HTRI, TRRUST; PMID 10606246, 11165040, 11327698, 11336542, 12804776, 8405433, 9610618, 9620554
- F2: ExTRI, GEREDB, TFactS; PMID 12911579
- KLF6: ExTRI, NTNU curated; PMID 16054710, 22609358
- STAR (steroidogenic acute regulatory protein): ExTRI, TFactS, TRRUST; PMID 10919277, 11111087, 11250933, 15129808
- SRF: ExTRI, NTNU curated; PMID 10330138, 10602487
- HSD11B2: ExTRI, NTNU curated, TRRUST; PMID 17551100, 20427719, 21411560, 23714681
- IGF1R: ExTRI, TFactS, TRRUST; PMID 10720440, 10982795, 15345673, 17014845, 17049831, 17170218, 17486080, 21447702, 7491107, 7497000
- ABCA2: ExTRI, NTNU curated; PMID 12560508
- CXCL5: CytReg, DoRothEA-A, ExTRI, HTRI, TRRUST; PMID 11559712
- MUC6: TRRUST; PMID 15979574
- APP: DoRothEA-A, ExTRI, HTRI, TRRUST; PMID 14701757, 15673661, 18449948, 19049493, 21557719, 8015372, 8427604, 9361293
- BACE1: ExTRI, GOA, TRRUST; PMID 14701757, 15681800, 15857888, 21712774, 22275252
- NKX3-1: ExTRI, GEREDB; PMID 19263243
- KRT16: ExTRI, SIGNOR, TRRUST; PMID 12954631
- F13A1: TFactS
- SLC9A3: ExTRI, HTRI, SIGNOR; PMID 11841999, 12464626, 16464174, 16760259, 17540780, 19064501, 19303862, 21600882
- E2F1: DoRothEA-A, ExTRI, HTRI, NTNU curated, TFactS, TRRUST; PMID 10446910, 12697671, 18440323, 9054613
- PROC: DoRothEA-A, TFactS; PMID 15933209
- PAX6: ExTRI, TFactS, TRRUST; PMID 11574690
- MCL1: ExTRI, GEREDB, TFactS; PMID 17198743, 18208354, 18599869, 22406829, 22734486, 23877711
- LRP2: GEREDB, TFactS; PMID 11255015
- HGF: ExTRI, NTNU curated, SIGNOR, TRRUST; PMID 12482909, 17967179, 9223667
- PNMT: ExTRI, GEREDB, NTNU curated, TFactS; PMID 10085109, 12694408, 14573768, 16926281, 19220706, 19539715, 20654592, 21046459, 7615530
- SLC5A8: ExTRI, GEREDB, SIGNOR, TRRUST; PMID 20082847
- TNFSF14: CytReg, TRRUST; PMID 12215452
- AQP5: ExTRI, GEREDB, NTNU curated; PMID 15640830, 17097063, 17198683, 18768929
- HK2: ExTRI, NTNU curated; PMID 15661808
- CLDN3 (claudin 3): ExTRI, TRRUST; PMID 17986852
- FGF2: ExTRI, NTNU curated; PMID 15158147, 19302822
- MMP2: DoRothEA-A, ExTRI, HTRI, TRRUST; PMID 10506168, 15317818, 16453304, 16575904, 17258390, 19061309, 19126647, 19853299, 21045016, 21469139, 21520171
- CDKN1A: DoRothEA-A, ExTRI, GEREDB, HTRI, NTNU curated, TFactS, TRRUST; PMID 10030670, 10212208, 10321829, 10362258, 10485470, 10506225, 10601254, 10625687, 10649433, 10733944, 10809237, 10878024 and 83 more
- HSPA1A: DoRothEA-A, TFactS; PMID 1508207, 1717345, 2674689
- PSMB5: TFactS
- PDGFC (platelet derived growth factor C): ExTRI, SIGNOR, TRRUST; PMID 15247255
- HCN2: GEREDB, TRRUST; PMID 19471099
- CDC25C: TFactS
- MIP: DoRothEA-A, ExTRI; PMID 12760745, 9421492
- PDK4: ExTRI, NTNU curated; PMID 16757381
- DBH: DoRothEA-A, ExTRI, NTNU curated, TFactS; PMID 18338249, 8753872, 9341190, 9763470
- FOLR1: ExTRI, GEREDB, NTNU curated, TRRUST; PMID 12566316, 17192405
- CD44: ExTRI, TRRUST; PMID 10976926, 11316768, 12091390, 12943729, 12972613, 15111490, 16943418, 18372343, 18596044, 21193408
- COL1A2: DoRothEA-A, ExTRI, NTNU curated, TFactS; PMID 10771485, 11114293, 11278686, 11348466, 12760745, 16319104, 16564026, 20429888, 22049076, 8182090, 8524247, 9143363 and 3 more
- ADGRE5: DoRothEA-A, ExTRI, GEREDB, HTRI, TRRUST; PMID 18329191
- FGF10 (fibroblast growth factor 10): ExTRI, GEREDB; PMID 20861353
- CXCL14: CytReg, ExTRI, TRRUST; PMID 10644332, 22382027, 7479086
- IFITM5: ExTRI, SIGNOR; PMID 23530031
- TYMS: DoRothEA-A, ExTRI, HTRI, NTNU curated, TRRUST; PMID 10875244, 11855856, 9218479
- ALDOC: ExTRI, TFactS; PMID 8620889
- BACH1: TFactS
- HMGA2: ExTRI, GEREDB, NTNU curated, TRRUST; PMID 10471823, 10558886, 11802722
- SLC39A8: TRRUST; PMID 18556457
- IL21R: ExTRI, HTRI, NTNU curated; PMID 16260592
- MAOA: ExTRI, GEREDB, NTNU curated; PMID 15654081, 16728402, 19661285, 7996184
- NECTIN2: Pavlidis2021; PMID 16250013
- ABCG2: ExTRI, NTNU curated, TRRUST; PMID 21465479, 23996530
- APOC3 (apolipoprotein C3): ExTRI, NTNU curated, TRRUST; PMID 11802721, 7640286, 9012660
- DHCR24: SIGNOR, TRRUST; PMID 22431021
- POU5F1: ExTRI, NTNU curated; PMID 10512200, 16149048, 8289783
- ASNS: ExTRI, NTNU curated, SIGNOR; PMID 11867623, 19054556
- HBEGF: ExTRI, GEREDB, TRRUST; PMID 15761212, 19201846, 22641673
- NDRG1: ExTRI, NTNU curated; PMID 17909017
- PLD1: ExTRI, NTNU curated; PMID 19994725
- LRP5 (LDL receptor related protein 5): DoRothEA-A, ExTRI, GEREDB, HTRI, TRRUST; PMID 20141633
- SELP: ExTRI, GEREDB; PMID 9488441
- ALDOA: DoRothEA-A, ExTRI, TFactS; PMID 10023068, 8524331
- CD2AP: ExTRI, GEREDB, TRRUST; PMID 18396147, 21604172
- CXCL1: CytReg, ExTRI, TRRUST; PMID 11112786, 11115149, 7479086
- SPRR2A: TFactS
- CYBRD1: ExTRI, NTNU curated; PMID 23814049
- FDX1: TFactS
- CA9: DoRothEA-A, ExTRI, HTRI, TRRUST; PMID 11429308, 11672442, 12615703, 15184875, 16270297
- ALOX12: ExTRI, TFactS, TRRUST; PMID 10973489, 14518567, 16118214, 16478997, 18590721, 20508969, 9164849
- MME: TFactS, TRRUST; PMID 14510963
- SMAD4: DoRothEA-A; PMID 21421563
- CDKN2C: ExTRI, NTNU curated, TFactS; PMID 12077144, 15107822, 18642058, 22504641
- GGH: SIGNOR; PMID 31739835
- AKR1C3: ExTRI, NTNU curated; PMID 15814298
- FOXM1: ExTRI, NTNU curated, TRRUST; PMID 20372080, 23598278
- ABCB1: DoRothEA-A, ExTRI, HTRI, SIGNOR, TFactS, TRRUST; PMID 10411657, 10644769, 10860921, 17363581, 18234965, 23133566, 7565762, 7621073, 8103518, 9458366
- GDA (guanine deaminase): ExTRI, NTNU curated, TRRUST; PMID 11369448
- VEGFA (vascular endothelial growth factor A): DoRothEA-A, ExTRI, HTRI, NTNU curated, TFactS, TRRUST; PMID 10581162, 10816575, 10910082, 11007955, 11040101, 11060301, 11191053, 11232768, 11559575, 11678207, 11731421, 11904305 and 49 more
- HSF1: TFactS
- CCN2: ExTRI, TRRUST; PMID 12888575, 18481199
- HSD3B1: DoRothEA-A, HTRI, TRRUST; PMID 8584035
- MACROD1: DoRothEA-A, ExTRI, GEREDB, TRRUST; PMID 15691879, 18206366
- ELF4: GEREDB, TRRUST; PMID 15907486
- MUC2: DoRothEA-A, ExTRI, HTRI, TFactS, TRRUST; PMID 11212251, 12077147, 12082130, 9224654
- IL1A: CytReg, DoRothEA-A, ExTRI, HTRI; PMID 11051106, 15863387, 17312152, 17906119, 21139583
- COL2A1: ExTRI, NTNU curated, TRRUST; PMID 11447232, 12637574, 12888570, 16650379, 18044710, 18065760
- CGA: TFactS
- ST3GAL5: ExTRI, GEREDB; PMID 15890474, 23050851
- CLU: TFactS
- CDC25A: ExTRI, TFactS; PMID 16598773, 19621387
- ADA (adenosine deaminase): DoRothEA-A, ExTRI, TFactS, TRRUST; PMID 12760745, 1881892, 8127716
- ACSS1: ExTRI, GEREDB; PMID 14960588
- PTHLH: DoRothEA-A, ExTRI, HTRI, TFactS, TRRUST; PMID 15889157, 8063775, 9030555
- ADIPOQ: ExTRI, TRRUST; PMID 12378384
- THBS1: ExTRI, TFactS; PMID 24053448
- IFITM3: ExTRI, NTNU curated; PMID 12192045
- DHFR: ExTRI, HTRI, NTNU curated; PMID 11158299, 11389717, 12788094, 1597451, 1740417, 1820211, 1834700, 3945313, 8552092, 8622648, 9363748, 9591776 and 1 more
- INSR: ExTRI, TRRUST; PMID 12665574, 12706836, 1311316, 15131018, 16707431, 18310298, 22033326, 7776968, 7983788
- CCND1: DoRothEA-A, ExTRI, HTRI, NTNU curated, TRRUST; PMID 10497251, 10850422, 10908361, 11024050, 11410592, 12794082, 15870300, 15922873, 16267018, 17617380, 19755513, 19850937 and 9 more
- GAST (gastrin): DoRothEA-A, ExTRI, HTRI, TRRUST; PMID 10075714, 10448078, 10580833, 10679190, 10751319, 14670968, 15613302, 17889508, 21083750, 22593272, 2566164, 7721790 and 5 more
- IL10: CytReg, DoRothEA-A, ExTRI, HTRI, NTNU curated, TRRUST; PMID 10657644, 10861063, 10903771, 11278848, 12493739, 12847250, 15972681, 16413748, 16871431, 17202341, 17376198, 18843277 and 6 more
- HPN: ExTRI, GEREDB, NTNU curated; PMID 10411637
- TNNT1: ExTRI, NTNU curated; PMID 22564704
- KCNH2: ExTRI, NTNU curated, TRRUST; PMID 17311278
- ABCC8: ExTRI, GEREDB, TFactS; PMID 10373428, 22086197
- ACSL4: ExTRI, Pavlidis2021; PMID 23376217
- YY1: TRRUST; PMID 22553354
- FGFR1 (fibroblast growth factor receptor 1): ExTRI, NTNU curated, TFactS, TRRUST; PMID 11756440, 12799440, 15811856, 17628354, 18811981, 22433836, 22689881, 23569208, 3071490, 8089200
- SOCS1: ExTRI, GEREDB, TRRUST; PMID 20644166
- FLNA (filamin A): ExTRI, NTNU curated; PMID 12324467, 16797880
- TPI1: DoRothEA-A, TFactS; PMID 12760745
- CD99: DoRothEA-A, ExTRI, HTRI, TRRUST; PMID 11369656, 17473187, 22083306, 8460398
- MTA1: TRRUST; PMID 21555589
- DNMT3A: ExTRI, TRRUST; PMID 15362956
- PDX1: ExTRI, TFactS; PMID 11278466
- CYP3A7: DoRothEA-A, ExTRI, GEREDB, HTRI, NTNU curated, TRRUST; PMID 11495920
- SGK1: ExTRI, TFactS; PMID 10614661, 9415398
- TERF2: ExTRI, TRRUST; PMID 19783902
- DBF4: ExTRI, TRRUST; PMID 12420215
- ATP1A1: ExTRI, TFactS; PMID 24219545
- SLC3A2: ExTRI, GEREDB, TRRUST; PMID 17023546
- CCNE1: ExTRI, NTNU curated; PMID 15818598, 16516150
- AXL: ExTRI, GEREDB; PMID 11953011, 18522535, 20977427
- CYP7B1 (cytochrome P450 family 7 subfamily B member 1): DoRothEA-A, ExTRI, GEREDB, HTRI, TRRUST; PMID 11470525, 19729835
- PRLR: ExTRI, GEREDB, NTNU curated, TFactS; PMID 16651265, 21238538, 21670145, 9748306
- CASP8: ExTRI, TFactS; PMID 16285959
- HMGCS2: ExTRI, NTNU curated; PMID 12626711
- HDLBP: TFactS; PMID 11145566
- CTSD: DoRothEA-A, ExTRI, HTRI, TFactS; PMID 11165043, 7786196, 8195246
- WT1: ExTRI, TFactS, TRRUST; PMID 12683994, 18064385
- ATP2A3: TRRUST; PMID 22851172
- SLC9A2: DoRothEA-A, ExTRI, HTRI, TFactS, TRRUST; PMID 11254504, 11287330, 17379926, 17561809
- ICAM1: ExTRI, NTNU curated, TRRUST; PMID 11788788, 15480988, 15860735, 23098564, 23551616
- MYC: ExTRI, NTNU curated, TRRUST; PMID 11470523, 2057364, 2284094, 7753559, 8355712, 8437848, 9492315
- DOK7 (docking protein 7): ExTRI, NTNU curated; PMID 21504746
- RASSF1: ExTRI, TRRUST; PMID 15870267, 19450668
- LIPA: ExTRI, NTNU curated; PMID 9799798
- FYN: ExTRI, GEREDB; PMID 19131339
- CEBPD: ExTRI, TFactS; PMID 17471507, 17965828, 20506344, 9528783
- CREB1: ExTRI, NTNU curated, TRRUST; PMID 11870072, 17937658
- MIF: DoRothEA-A, ExTRI, GEREDB, HTRI, TRRUST; PMID 18034423, 21087445
- FASN: ExTRI, NTNU curated; PMID 10393239, 11368006, 12440974, 22331133, 9191200, 9261184, 9649770
- EAPP: DoRothEA-A, ExTRI, GEREDB, HTRI, TRRUST; PMID 18588995
- ACP5: GEREDB; PMID 10687861
- UGCG (UDP-glucose ceramide glucosyltransferase): SIGNOR, TRRUST; PMID 15342415
- APOE: ExTRI, GEREDB, TFactS, TRRUST; PMID 11229886, 15670754, 18467438, 2188976
- CDKN2B: DoRothEA-A, ExTRI, HTRI, SIGNOR, TRRUST; PMID 10649433, 11013220, 11804592, 16298343, 20121949, 21872590, 7592908
- HMGA1: ExTRI, TRRUST; PMID 12665574, 17510387, 22389255
- MT1A: ExTRI, TFactS; PMID 10597227, 10884303, 3683394
- TAF7: DoRothEA-A, ExTRI, GEREDB, HTRI, TRRUST; PMID 11340078, 12364593
- NDUFV2: ExTRI, GEREDB, SIGNOR, TRRUST; PMID 17786189
- SLC19A1: DoRothEA-A, HTRI, SIGNOR, TRRUST; PMID 15652157
- TK1: GEREDB, TRRUST; PMID 10502302, 17192405
- ATP2A2: DoRothEA-A, ExTRI, HTRI, TRRUST; PMID 12818568, 14613864, 17597815, 8621466
- SREBF1: ExTRI, NTNU curated, TFactS, TRRUST; PMID 15330762, 15462672, 17449871, 18068676, 19716432, 20179320, 20971080, 21696544, 22511764, 24458133
- ACO1: ExTRI, NTNU curated, TRRUST; PMID 16886906
- PAPSS2: ExTRI, TFactS; PMID 11931653
- CYCS: ExTRI, NTNU curated; PMID 11279044
- UGT1A6: DoRothEA-A; PMID 11544200, 15933209
- HINFP: ExTRI, GEREDB; PMID 17826007
- SERPINE2: ExTRI, NTNU curated; PMID 21436258, 8268720, 8764573
- GDF15: ExTRI, NTNU curated; PMID 11445565, 20230799
- ELN: ExTRI, NTNU curated; PMID 12055073, 21880723, 7896792
- KLF4: ExTRI, NTNU curated; PMID 19168719, 22337869
- SPARC: ExTRI, GEREDB; PMID 12821939, 20687958
- MAT2B: TRRUST; PMID 11337507
- IL1B: CytReg, ExTRI; PMID 11788788, 12637574, 12888570, 18044710, 18449948, 18772363, 22065068, 22455954, 8977297
- DAPK2: ExTRI, TFactS; PMID 18521079
- BMP2: ExTRI, TFactS; PMID 12220517, 19009553
- SOD2: ExTRI, SIGNOR, TFactS, TRRUST; PMID 10669635, 11560779, 11853549, 11912921, 12083788, 12388080, 15706661, 15869407, 16740634, 18779124, 21419216, 22009531 and 4 more
- F3: DoRothEA-A, ExTRI, HTRI, NTNU curated, TRRUST; PMID 10551840, 10707957, 12483323, 15636197, 7615158, 7876129, 8576248, 9081693, 9198250
- SP1: ExTRI, NTNU curated, TFactS; PMID 10329728, 10374837, 10669635, 10845904, 10847580, 10850422, 11118296, 11345900, 11348466, 11594561, 11683873, 12169688 and 64 more
- CERS2: ExTRI, TRRUST; PMID 22169644
- MYCN: ExTRI, NTNU curated, TRRUST; PMID 14567977, 14645238, 21123453, 22815527
- OPRM1: DoRothEA-A, ExTRI, HTRI, NTNU curated, Pavlidis2021, TFactS, TRRUST; PMID 11675004, 17990281, 19164126, 19765550, 20385708
- KLF8: DoRothEA-A, ExTRI, HTRI, NTNU curated, TRRUST; PMID 18353772
- EZR: DoRothEA-A, ExTRI, HTRI, TRRUST; PMID 19164283, 21628504
- MMP28 (matrix metallopeptidase 28): ExTRI, GEREDB, TRRUST; PMID 11574168, 20144149
- MAT2A: ExTRI, NTNU curated, TFactS, TRRUST; PMID 11124935, 11427482, 11476892
- SOX9: ExTRI, NTNU curated, Pavlidis2021, TRRUST; PMID 17289023
- UTRN: ExTRI, TFactS, TRRUST; PMID 10871758, 11237613, 11997063, 15172107
- IRF5: TRRUST; PMID 20127100
- BCL2: DoRothEA-A, ExTRI, HTRI, TFactS, TRRUST; PMID 10542244, 12032828, 14660675, 15713621, 20435036
- SLC1A5: GEREDB; PMID 10777688
- ODC1: ExTRI, NTNU curated, TRRUST; PMID 10374837, 10448078, 11149424, 12297499, 7876196, 8132514, 9115370
- MICA: ExTRI, TRRUST; PMID 19139882
- IVL: DoRothEA-A, ExTRI, GEREDB, HTRI, NTNU curated, TFactS, TRRUST; PMID 15025563, 15191537, 16374477, 17882273, 9512462, 9895295
- PTTG1: ExTRI, TFactS, TRRUST; PMID 12403781, 14644503, 18339849
- FGFR4: ExTRI, GEREDB; PMID 11981041, 15475466
- EEF1A1 (eukaryotic translation elongation factor 1 alpha 1): GEREDB; PMID 7961976
- ADAMTS13: NTNU curated; PMID 19925787
- PHGDH (phosphoglycerate dehydrogenase): ExTRI, SIGNOR, TRRUST; PMID 15139021, 15364550, 18378410, 7592774
- CYP1B1: DoRothEA-A, ExTRI, HTRI, SIGNOR, TRRUST; PMID 12801909, 23376040
- RECQL4: TRRUST; PMID 10552928, 15674334
- DHCR7: ExTRI, TFactS; PMID 11279217
- IL2: CytReg, ExTRI, TRRUST; PMID 10656874, 12560487, 8814256, 9175624, 9756940
- LOXL4: ExTRI, TRRUST; PMID 18949373
- GSTP1: ExTRI, TFactS, TRRUST; PMID 11481261, 11606500, 11960994, 11967987, 12502798, 19856314, 22425687, 22580340, 8557630
- CACNA1G: SIGNOR; PMID 23868804
- SCARF1: ExTRI, NTNU curated; PMID 11978792
- ADAMTS16: GEREDB; PMID 19635554
- TXLNG: ExTRI, NTNU curated; PMID 23463631
- KCNQ2: ExTRI, GEREDB, NTNU curated, TRRUST; PMID 20926649
- FN1: DoRothEA-A, ExTRI, GEREDB, HTRI, NTNU curated; PMID 10421838, 1404598, 15608673, 15908479, 16341057, 1845987, 2170405, 2542772, 7565693, 8803927, 9566920, 9671487
- TM7SF2: TFactS; PMID 20138239
- MET: DoRothEA-A, ExTRI, SIGNOR, TFactS, TRRUST; PMID 11910354, 12473536, 15067326, 17283128, 21831840, 9223667
- DNASE2: ExTRI, TRRUST; PMID 12694199
- MSX1: TFactS
- SMAD3: ExTRI, NTNU curated; PMID 20739403
- TRPV1: ExTRI, NTNU curated; PMID 21645329
- ABCA1: ExTRI, NTNU curated, TRRUST; PMID 10884428, 11264984, 11839742, 17887732, 21257755, 21779326, 22711909
- SCNN1A: ExTRI, GEREDB, NTNU curated, SIGNOR; PMID 12684058, 23804453, 23926181
- BBC3 (BCL2 binding component 3): ExTRI, NTNU curated; PMID 15489892, 15790310, 18579560, 18811981
- B4GALT5: ExTRI, TRRUST; PMID 15263012, 16873896, 17656364
- PARK7 (Parkinsonism associated deglycase): ExTRI, TFactS; PMID 11223268, 17949781, 24348900
- HSD17B2: DoRothEA-A, ExTRI, HTRI, NTNU curated, TRRUST; PMID 16807381, 18270252
- COL11A2 (collagen type XI alpha 2 chain): ExTRI, TRRUST; PMID 16734381
- CCL5: CytReg, TRRUST; PMID 11259372, 18367595, 19124744
- FAS: ExTRI, NTNU curated, TFactS, TRRUST; PMID 10022897, 10871852, 22084312, 9261184, 9300785
- COL8A1: ExTRI, GEREDB; PMID 19168440
- TRIM25: TFactS
- HRAS: ExTRI, NTNU curated, TRRUST; PMID 11559711, 1776841, 21931711, 3012774, 8027084, 8106522, 8208618
- RRM1: ExTRI, GEREDB, NTNU curated; PMID 7557993
- PADI3: DoRothEA-A, ExTRI, GEREDB, HTRI, TRRUST; PMID 16671893
- KRT19: TFactS, TRRUST; PMID 10859317
- CXCL8: CytReg; PMID 21925595
- VAMP2: DoRothEA-A, ExTRI, HTRI, TFactS, TRRUST; PMID 8774732
- CDK5: NTNU curated; PMID 19437621
- JAK3: ExTRI, GEREDB; PMID 14976041, 16518416
- TIMP3: ExTRI, TRRUST; PMID 15468069, 17376651, 20056610
- UGT1A4: DoRothEA-A, ExTRI, GEREDB, HTRI, SIGNOR, TRRUST; PMID 19546240
- TNFAIP1: ExTRI, GEREDB; PMID 19593659
- NFKBIA: ExTRI, TFactS; PMID 10454561
- CDK4: ExTRI, GEREDB, TRRUST; PMID 19017637
- CDKN2A (cyclin dependent kinase inhibitor 2A): DoRothEA-A, ExTRI, HTRI, TRRUST; PMID 10649433, 12134028, 15067344, 16239970, 17225865, 17370299, 19115249, 21830402, 22025288
- F10: DoRothEA-A, HTRI, TFactS, TRRUST; PMID 8567696
- LDHA: ExTRI, TRRUST; PMID 7998973, 9723176
- ACHE: ExTRI, TFactS; PMID 15576380, 1846185, 24315822, 2677669, 7829523
- ACKR1: TFactS
- NTF4 (neurotrophin 4): GEREDB; PMID 16081678
- ADAM10: SIGNOR, TRRUST; PMID 21854868
- CAT: ExTRI, TFactS, TRRUST; PMID 11479230, 12538496
- EXO1: GEREDB; PMID 12531389
- PDIA2: TRRUST; PMID 8503862
- AR: ExTRI, NTNU curated, TRRUST; PMID 10773882, 15661808, 16704988, 16928829, 17984071, 18430409, 20739403, 22347450, 23662037, 8864062, 8994183, 9353275
- TINF2: ExTRI, SIGNOR, TRRUST; PMID 21731707, 9399940
- FMR1: DoRothEA-A, ExTRI, HTRI, SIGNOR, TRRUST; PMID 10612627, 15175277, 15479157, 16500891, 16886907, 9328468
- ADAM17: DoRothEA-A, ExTRI, HTRI, TRRUST; PMID 19772640, 22705645
- GP6: ExTRI, SIGNOR; PMID 12359731
- H4C9: HTRI, TRRUST; PMID 7779811
- SOD1: DoRothEA-A, ExTRI, HTRI, NTNU curated, SIGNOR, TFactS, TRRUST; PMID 11724400, 18586551, 18608091, 21056687, 24946209, 8921911, 9867871
- IL12A: CytReg, ExTRI; PMID 12576336, 14568984
- DUT: ExTRI, NTNU curated; PMID 19015155
- TNFSF10: CytReg, ExTRI, NTNU curated, TRRUST; PMID 17047073, 18701496, 20150555, 21603612, 22415975
- VIM: DoRothEA-A, ExTRI, GEREDB, TRRUST; PMID 10777586, 12771217, 17663720, 22227038, 3419902
- EGR1: ExTRI, NTNU curated, TRRUST; PMID 10082539, 10826704, 12637574, 18044710, 20427719, 8349585, 9282327
- TERT: DoRothEA-A, ExTRI, HTRI, NTNU curated, TFactS, TRRUST; PMID 10637317, 10778946, 11279234, 11342218, 11452025, 12019268, 12151407, 1236823, 12368233, 14577922, 14611815, 15067344 and 25 more
